Pathway figure: Roles and functions of SARS-CoV-2 proteins in host immune evasion
Paper: Roles and functions of SARS-CoV-2 proteins in host immune evasion. Farooq Rashid, et al. Front Immunol. 2022;13:940756. PMC9394213, F3
Possible Homo sapiens genes, matched automatically to the figure's text: IRF3, MAVS, AN, IRF9, STAT1, STAT2, NUP98

Caption: Host immune evasion by SARS-CoV-2 proteins. SARS-CoV-2 triggers IFN signaling pathway after being recognized by RIG-1 and MDA5. Different SARS-CoV-2 proteins interfere with these pathways in different ways. NSP8 and NSP13 inhibit TBK1 phosphorylation. NSP6, NSP8, NSP13, OR9b, and M inhibit IRF3 phosphorylation. NSP12, NSP14, NSP15, ORF6, and ORF9b inhibit the nuclear translocation of IRF3. NSP1, NSP6, NSP13, ORF3a, and ORF7b inhibit STAT1 phosphorylation. ORF9b inhibits TOM70. NSP6, NSP13, ORF7a, and ORF7b inhibit STAT2 phosphorylation. NSP13 and ORF6 inhibit the nuclear translocation of STAT1 to antagonize IFN signaling. ORF6 blocks STAT1 nuclear translocation by interacting with the Nup98-RAE1 complex and disrupts the interaction between Nup98 and importin-β1/importin-α1/PY-STAT1 complex, thus preventing the docking of this complex at the nuclear pore. ORF8 inhibits MHC-I to impair antigen-presenting cells. [NSP, non-structural protein; ORF, open reading frame; TOM70, translocase of outer membrane 70 KDa Subunit; IFN, interferon; STAT, signal transducer and activator of transcription; IRF3, interferon regulatory factor 3; IRF9, interferon regulatory factor 9; NF-κB, nuclear factor-κB; ISGs, interferon-stimulated genes; MHC-I, major histocompatibility complex I; Nup98-RAE1 complex, nucleoporin 98 (Nup98)–ribonucleic acid export 1 (RAE1)].
